C1y-C1y:O1a+*-*+O2x:C1y+C2y-C1y+C2y; O1a-O2x:*-C1y:C1y-C1y
KEGG reaction class RC01764 (atom-type changes at the reaction centre, the different atoms and the matched atoms)

Substrate-product pairs
* Bromobenzene-2,3-oxide / Bromobenzene-2,3-dihydrodiol

Reactions
* Bromobenzene-2,3-oxide + H2O <=> Bromobenzene-2,3-dihydrodiol (R07072)

Orthologs
* microsomal epoxide hydrolase [EC:3.3.2.9] (K01253)
